A drug

Properties:
Formula: (C18H19NO3S)2. C4H4O4
Exact mass: 774.2281
Mol weight: 774.90

Efficacy:
Ryanodine receptor stabilizer

Targets:
RYR

Pathways of the targets:
Calcium signaling pathway (hsa04020)
cAMP signaling pathway (hsa04024)
Cardiac muscle contraction (hsa04260)
Adrenergic signaling in cardiomyocytes (hsa04261)
Apelin signaling pathway (hsa04371)

The drug described above: Surlorian fumarate (USAN)
KEGG drug D13173

Classification:
Target-based classification of drugs > Ion channels > Voltage-gated ion channels > Ryanodine receptors (RYR) > RYR

Comment:
Treatment of cardiac and skeletal muscle genetic disorders such as Catecholaminergic Polymorphic Ventricular Tachycardia and RYR1-related myopathies. Treatment of heart failure.
Chemical structure group: DG03360

Cross-references:
CAS: 1467606-11-6
PubChem: 519518023
